A compound

## Properties
* Formula: C15H21N3O3
* Exact mass: 291.1583
* Mol weight: 291.35

## Classification
* Phytochemical compounds > Alkaloids > Alkaloids derived from tryptophan and anthranilic acid > Pyrroloindole alkaloids

The compound described above: Eseridine
KEGG compound C09176

## Comment
* Same as: D07914

## Cross-references
* CAS: 25573-43-7
* PubChem: 11368
* ChEBI: 4855
* KNApSAcK: C00001726
* J-GLOBAL: J17.216B
